Pathway figure: Proposed role of BCaMKII in regulation of COX-2/PGE2 neuroinflammatory signaling pathway and depression-like behaviors
Paper: Hippocampal CA1 βCaMKII mediates neuroinflammatory responses via COX-2/PGE2 signaling pathways in depression. Qiqi Song, et al. J Neuroinflammation. 2018;15:338. PMC6286788, Fig. 9
Candidate Homo sapiens genes, from OCR of the figure and alias matching: MAPK3, MAPK10, MAPK13, MAPK11, MAPK9, ATF2, MAPK14, MAPK12, MAPK1, MAPK8

Caption: Proposed role of βCaMKII in regulation of COX-2/PGE2 neuroinflammatory signaling pathway and depression-like behaviors. Chronic stress upregulates βCaMKII expression and activates p38 MAPK, with subsequent activation of ATF2 and transcription of COX-2. This causes increased PGE2 synthesis and neuroinflammation, which eventually induced depressive behaviors. AAV-βCaMKII overexpressed βCaMKII, to prompt this signaling pathway. AAV-βRNAi induced knockdown of βCaMKII, to suppress this pathway. SB203580 treatment prevented p38 MAPK activation and thus attenuated the inflammation and depressive behaviors
